Phosphatidylethanolamine biosynthesis in Xylella fastidiosa (strain M23)

Class: Phospholipid metabolism

Sub-pathway: phosphatidylethanolamine from CDP-diacylglycerol
Step 2 of 2: Phosphatidylserine decarboxylase proenzyme, gene psd (XfasM23_0634), UniProt B2I9I2, EC 4.1.1.65
  a 1,2-diacyl-sn-glycero-3-phospho-L-serine + H(+) = a 1,2-diacyl-sn-glycero-3-phosphoethanolamine + CO2 [RHEA:20828]
  Cofactors: pyruvate
  Location: Cell membrane; Peripheral membrane protein
  Function: Catalyzes the formation of phosphatidylethanolamine (PtdEtn) from phosphatidylserine (PtdSer).
  Evidence for the pathway: by sequence model
